Organism: Homo sapiens

Regulation collected from pathway and interaction resources:
1. AR (Androgen receptor) regulates transcription of [this gene product] [HTRIdb; PMID 20610535]
2. FOXP3 (Forkhead box protein P3) regulates transcription of [this gene product] [HTRIdb; PMID 20554955]

Intercellular roles and location: intracellular, transmembrane

Target: ACSM6
Identifier: Q6P461
Protein name: Acyl-coenzyme A synthetase ACSM6, mitochondrial